Reaction: 2 Fe(II)-[cytochrome b5] + a (7Z,10Z,13Z,16Z,19Z)-docosapentaenoyl-containing glycerolipid + O2 = 2 Fe(III)-[cytochrome b5] + a (4Z,7Z,10Z,13Z,16Z,19Z)-docosahexaenoyl-containing glycerolipid + 2 H2O
Not balanced or not checked.
Compounds:
- Fe(II)-[cytochrome b5] (MNXM1090125; rheaG:10438)
- a (7Z,10Z,13Z,16Z,19Z)-docosapentaenoyl-containing glycerolipid (MNXM146705; chebi:88266), C22H33O*, charge 0, SMILES [*]C(=O)CCCCC/C=C\C/C=C\C/C=C\C/C=C\C/C=C\CC
- O2 (MNXM735438; chebi:15379), O2, charge 0, SMILES O=O
- Fe(III)-[cytochrome b5] (MNXM1090126; rheaG:10439)
- a (4Z,7Z,10Z,13Z,16Z,19Z)-docosahexaenoyl-containing glycerolipid (MNXM146694; chebi:88267), C22H31O*, charge 0, SMILES [*]C(=O)CC/C=C\C/C=C\C/C=C\C/C=C\C/C=C\C/C=C\CC
- H2O (WATER; mnx:WATER), H2O, charge 0, SMILES [H]O[H]

The same reaction in each source database:
- Rhea: a (7Z,10Z,13Z,16Z,19Z)-docosapentaenoyl-containing glycerolipid + 2 Fe(II)-[cytochrome b5] + O2 + 2 H(+) = a (4Z,7Z,10Z,13Z,16Z,19Z)-docosahexaenoyl-containing glycerolipid + 2 Fe(III)-[cytochrome b5] + 2 H2O

Names: acyl-lipid (7-3)-desaturase
EC numbers: 1.14.19.31 (acyl-lipid (7-3)-desaturase)
Source identifiers: Rhea 46252
MetaNetX MNXR168834
